EC 3.6.1.45: UDP-sugar diphosphatase (BRENDA)
Reaction: UDP-sugar + H2O = UMP + alpha-D-aldose 1-phosphate
Class: Hydrolases > Acting on acid anhydrides > In phosphorus-containing anhydrides
Synonyms: 5'-nucleotidase/UDP-sugar hydrolase, hydrolase, uridine diphosphoglucose (Escherichia coli precursor reduced), hydrolase, uridine diphosphoglucose (Escherichia coli reduced), hydrolase, uridine diphosphoglucose (Salmonella typhimurium clone pAGS5 gene ushB isoenzyme reduced), hydrolase, uridine diphosphoglucose (Salmonella typhimurium gene ushA0 isoenzyme precursor reduced), hydrolase, uridine diphosphoglucose (Salmonella typhimurium gene ushA0 isoenzyme reduced), nucleosidediphosphate-sugar diphosphatase, nucleosidediphosphate-sugar pyrophosphatase, Nudix hydrolase-like nucleotide hydrolase, toxin A, toxin B, UDP-glucose pyrophosphatase, UDP-sugar diphosphatase, UDP-sugar hydrolase, UDP-sugar pyrophosphatase, UDPG pyrophosphatase, UGPPase, UshA, UshB protein
BRENDA pathways: NAD metabolism; purine metabolism
KEGG pathways: Biosynthesis of secondary metabolites; Nicotinate and nicotinamide metabolism; Purine metabolism; Pyrimidine metabolism; Starch and sucrose metabolism
MetaCyc pathways: NAD salvage (plants); NAD salvage pathway I (PNC VI cycle); NAD salvage pathway II (PNC IV cycle); NAD salvage pathway III (to nicotinamide riboside); UTP and CTP dephosphorylation I; adenosine nucleotides degradation II

Protein in Escherichia coli: studied in [Garrett 1989, Burns 1986, Burns 1983, Cowman 1980, Beacham 1982, Taylor 1975a, Taylor 1975b]; encoded by the gene ushA, that is nonhomologous to the gene ushB, that encodes the enzyme from Salmonella typhimurium. Escherichia coli also contains a silent allel of the ushB gene, i.e. ushB0 [Edwards 1993]; ATCC 12793 [Glaser 1967]; K12 TG1 and K12 5A-1 strains [Innes 2001a]; gene ushA [Alves-Pereira 2008]; surE (B1XCS0) [Wang 2014]
Natural substrates and products in Escherichia coli: UDP-glucose + H2O -> UMP + alpha-D-glucose 1-phosphate (UshA protein, with 5'-nucleotidase and UDP-sugar hydrolase activities, is required for growth on AMP or UDP-glucose as sole sources of phosphorus) [Alves-Pereira 2008]
Substrates and products in Escherichia coli: the enzyme has 5'-nucleotidase activity [Taylor 1975b]; CDP-D-glucose -> CMP + glucose 1-phosphate (at 5% of the activity with UDP-glucose) [Glaser 1967]; GDP-glucose -> GMP + glucose 1-phosphate (at 5% of the activity with UDP-glucose) [Glaser 1967]; UDP-D-glucose -> UMP + glucose 1-phosphate [Glaser 1967]; UDP-galactose -> UMP + galactose 1-phosphate [Glaser 1967]; UDP-N-acetyl-D-galactosamine -> UMP + N-acetyl-D-galactosamine 1-phosphate [Glaser 1967]; UDP-N-acetyl-D-glucosamine -> UMP + N-acetyl-D-glucosamine 1-phosphate [Glaser 1967]; the enzyme shows UDP-sugar hydrolase EC 3.6.1.45, dinucleoside-polyphosphate hydrolase, CDP-alcohol hydrolase EC 3.6.1.53, and 5'-nucleosidase activities EC 3.1.3.5, it has a variety of activities and structure-function relationships, substrate specificity, overview [Alves-Pereira 2008]; UDP-glucose + H2O -> UMP + alpha-D-glucose 1-phosphate [Alves-Pereira 2008]; AMP + H2O -> adenosine + phosphate [Wang 2014]; NAD+ + H2O -> AMP + NMN [Wang 2014]; NADH + H2O -> NMNH + AMP [Wang 2014]; NMN + H2O -> nicotinamide riboside + phosphate [Wang 2014]
Metals and ions in Escherichia coli: Co2+ (absolute requirement for a divalent cation, at pH 8.0 in Tris-HCl buffer the requirement can be satisfied in order of decreasing affinity by Co2+, Mn2+, Mg2+. At pH 5.1 in acetate buffer only Co2+ and Mn2+ are effective) [Glaser 1967]; Mg2+ (absolute requirement for a divalent cation, at pH 8.0 in Tris-HCl buffer the requirement can be satisfied in order of decreasing affinity by Co2+, Mn2+, Mg2+. At pH 5.1 in acetate buffer only Co2+ and Mn2+ are effective) [Glaser 1967]; Mn2+ (absolute requirement for a divalent cation, at pH 8.0 in Tris-HCl buffer the requirement can be satisfied in order of decreasing affinity by Co2+, Mn2+, Mg2+. At pH 5.1 in acetate buffer only Co2+ and Mn2+ are effective) [Glaser 1967]; Mg2+ [Alves-Pereira 2008]
Inhibitors (-) in Escherichia coli: Inhibitor from Salmonella typhimurium cytoplasm [Taylor 1975a, Taylor 1975b]; ADP-D-glucose (competitive) [Glaser 1967]; CDP-D-glucose (competitive) [Glaser 1967]; GDP-D-glucose (competitive) [Glaser 1967]; Inhibitor from E. coli [Glaser 1967]
KM in Escherichia coli: 0.002 mM for UDP-D-glucose (with 5 mM CoSO4, pH 8.0, 37 °C) [Glaser 1967]; 0.02 mM for UDP-D-glucose (with 5 mM CoSO4, pH 8.0, 37 °C) [Glaser 1967]; 0.11 mM for GDP-D-glucose [Glaser 1967]; 0.2 mM for UDP-D-glucose (with 5 mM MgCl2, pH 8.0, 25 °C) [Glaser 1967]; 0.33 mM for CDP-D-glucose [Glaser 1967]; kinetics of all the enzyme activites, overview [Alves-Pereira 2008]; 0.0104 mM for UDP-glucose (pH 7.5, 37°C) [Alves-Pereira 2008]; 0.0012 mM for AMP (pH 7.5, 30°C) [Wang 2014]; 0.0053 mM for NAD+ (pH 7.5, 30°C) [Wang 2014]; 0.007 mM for NADH (pH 7.5, 30°C) [Wang 2014]; 0.0111 mM for NMN (pH 7.5, 30°C) [Wang 2014]
kcat in Escherichia coli: 71 s-1 for UDP-glucose (pH 7.5, 37°C) [Alves-Pereira 2008]; 10 s-1 for NADH (pH 7.5, 30°C) [Wang 2014]; 19.3 s-1 for NAD+ (pH 7.5, 30°C) [Wang 2014]; 405 s-1 for AMP (pH 7.5, 30°C) [Wang 2014]; 1492 s-1 for NMN (pH 7.5, 30°C) [Wang 2014]
kcat/KM in Escherichia coli: 1400 mM-1 s-1 for NADH (pH 7.5, 30°C) [Wang 2014]; 3700 mM-1 s-1 for NAD+ (pH 7.5, 30°C) [Wang 2014]; 135000 mM-1 s-1 for NMN (pH 7.5, 30°C) [Wang 2014]; 334000 mM-1 s-1 for AMP (pH 7.5, 30°C) [Wang 2014]
Specific activity in Escherichia coli: 12.58 µmol/min/mg [Glaser 1967]
Function in Escherichia coli: physiological function (deletion of the UshA gene leads to faster cell growth and improves extracellular NAD stability by 3fold under conditions similar to whole-cell biocatalysis) [Wang 2014]
Localisation in Escherichia coli: periplasm [Garrett 1989, Burns 1986, Cowman 1980, Edwards 1993]; cytoplasm (enzyme lacking signal sequence except for that encoding the initiating methionine residue, expressed in Escherichia coli 5A-1) [Innes 2001a]; periplasm (wild-type expressed in Escherichia coli TG1 and 5A-1) [Innes 2001a]
Variants in Escherichia coli: carboxyterminal deletion which abolishes the 5' nucleotidase activity and deletion of the signal peptide [Innes 2001a]; deletion of the signal peptide, identical to the mature periplasmic enzyme, except for the presence of an N-terminal methionine residue, expressed in Escherichia coli 5A-1 [Innes 2001a]; ushA knockouts are unable to grow on AMP as the only carbon source and are significantly delayed or impaired in their growth on other purine nucleotides. Growth on nonadenine purine nucleotides is made possible by an acid phosphatase encoded by the aphA gene, which at neutral pH acts as an efficient 5'-nucleotidase of purine nucleotides, except AMP. Double knockouts in ushA and aphA do not grow on nucleotides AMP [Alves-Pereira 2008]
Subunits in Escherichia coli: x * 60767, calculation from nucleotide sequence [Garrett 1989]; x * 60750, calculation from nucleotide sequence [Burns 1986]; x * 61000, SDS-PAGE [Beacham 1982]
Molecular weight in Escherichia coli: 60767 Da (x * 60767, calculation from nucleotide sequence) [Garrett 1989]; 60750 Da (x * 60750, calculation from nucleotide sequence) [Burns 1986]; 61000 Da (x * 61000, SDS-PAGE) [Beacham 1982]
pH optimum in Escherichia coli: 7.5 (assay at) [Alves-Pereira 2008]
Temperature optimum in Escherichia coli: 37 °C (assay at) [Alves-Pereira 2008]
Thermal stability in Escherichia coli: Co2+, Mn2+ or Mg2+ protect against heat inactivation [Glaser 1967]
Cloning in Escherichia coli: from the gene ushA [Burns 1986]; overexpression of wild-type and mutant UshA enzyme lacking signal peptide in Escherichia coli 5A-1, UshA lacking the signal peptide is an active cytoplasmic 5' nucleotidase which causes conditional lethality [Innes 2001a]; gene ushA, overexpression of the enzyme [Alves-Pereira 2008]
Names used in Escherichia coli: UshA (bifunctional enzyme with UDP-sugar hydrolase and 5' nucleotidase activity) [Innes 2001a]; 5'-nucleotidase/UDP-sugar hydrolase [Alves-Pereira 2008]; UshA [Alves-Pereira 2008, Wang 2014]

Protein in Mus musculus: Nudt14 (Q9D142) [Heyen 2009]
Substrates and products in Mus musculus: ADP-D-ribose + H2O -> AMP + alpha-D-ribose 1-phosphate (based on Vmax/Km values, the enzyme is about 20fold more active toward ADP-D-ribose as compared to UDP-D-glucose) [Heyen 2009]; UDP-D-glucose + H2O -> UMP + alpha-D-glucose 1-phosphate [Heyen 2009]
Metals and ions in Mus musculus: Mg2+ (activity is dependent on the presence of Mg2+) [Heyen 2009]
KM in Mus musculus: 0.3 mM for ADP-D-ribose (in 50 mM Tris-HCl, pH 8.0, 10 mM Mg2+, at 37°C) [Heyen 2009]; 4.1 mM for UDP-D-glucose (in 50 mM Tris-HCl, pH 8.0, 10 mM MgCl2, at 37°C) [Heyen 2009]
Source tissue in Mus musculus: adipose tissue [Heyen 2009]; brain [Heyen 2009]; heart [Heyen 2009]; kidney [Heyen 2009]; liver [Heyen 2009]; lung [Heyen 2009]; pancreas [Heyen 2009]; skeletal muscle [Heyen 2009]
Subunits in Mus musculus: homodimer (2 * 30000, SDS-PAGE) [Heyen 2009]; homodimer (2 * 26700, calculated from amino acid sequence) [Heyen 2009]
Molecular weight in Mus musculus: 26700 Da (2 * 26700, calculated from amino acid sequence) [Heyen 2009]; 30000 Da (2 * 30000, SDS-PAGE) [Heyen 2009]; 54000 Da (SDS-PAGE) [Heyen 2009]
pH optimum in Mus musculus: 9 [Heyen 2009]
pH range in Mus musculus: 8-9.5 [Heyen 2009]
Cloning in Mus musculus: expressed in Escherichia coli BL21 (DE3) cells [Heyen 2009]
Purification in Mus musculus: Ni-NTA resin column chromatography [Heyen 2009]
Names used in Mus musculus: UDP-glucose pyrophosphatase [Heyen 2009]; UGPPase [Heyen 2009]

Protein in Sus scrofa: studied in [Yagi 2003]
Natural substrates and products in Sus scrofa: UDP-glucose + H2O -> UMP + alpha-D-glucose 1-phosphate (hydrolysis of the precursor molecule of numerous glycosylation reactions in animals, to produce glucose 1-phosphate and UMP) [Yagi 2003]
Substrates and products in Sus scrofa: ADP-glucose + H2O -> AMP + alpha-D-glucose 1-phosphate (20% of the activity with UDP-glucose) [Yagi 2003]; ADP-ribose + H2O -> AMP + alpha-D-ribose 1-phosphate (95% of the activity with UDP-glucose) [Yagi 2003]; CDP-glucose + H2O -> CMP + alpha-D-glucose 1-phosphate (2% of the activity with UDP-glucose) [Yagi 2003]; GDP-glucose + H2O -> GMP + alpha-D-glucose 1-phosphate (10% of the activity with UDP-glucose) [Yagi 2003]; UDP-glucose + H2O -> UMP + alpha-D-glucose 1-phosphate (best substrate) [Yagi 2003]
Metals and ions in Sus scrofa: Mg2+ (absolutely required for optimal activity, not replacable by Mn2+) [Yagi 2003]
Inhibitors (-) in Sus scrofa: EDTA (complete inhibition at 1 mM) [Yagi 2003]
Localisation in Sus scrofa: soluble (100000 x g supernatant from kidney) [Yagi 2003]
Source tissue in Sus scrofa: kidney [Yagi 2003]
Subunits in Sus scrofa: homodimer (2 * 28000, SDS-PAGE) [Yagi 2003]
Molecular weight in Sus scrofa: 28000 Da (2 * 28000, SDS-PAGE) [Yagi 2003]; 50000-60000 Da (gel filtration) [Yagi 2003]
pH optimum in Sus scrofa: 8-9.5 (with substrate UDP-glucose) [Yagi 2003]
pI in Sus scrofa: 4.7 (isoelectric focusing) [Yagi 2003]
Purification in Sus scrofa: native enzyme over 20000fold from kidneys by anion exchange chromatography, hydroxyapatite and again anion exchange chromatography, gel filtration, another different step of anion exchange and finally cation exchange chromatography followed by native PAGE [Yagi 2003]
Names used in Sus scrofa: Nudix hydrolase-like nucleotide hydrolase [Yagi 2003]; UDP-glucose pyrophosphatase [Yagi 2003]; UDPG pyrophosphatase [Yagi 2003]; UGPPase [Yagi 2003]

Protein in Yersinia intermedia: ushA (A4URQ8) (gene ushA) [Alves-Pereira 2008]
Natural substrates and products in Yersinia intermedia: UDP-glucose + H2O -> UMP + alpha-D-glucose 1-phosphate [Alves-Pereira 2008]
Substrates and products in Yersinia intermedia: the enzyme shows UDP-sugar hydrolase EC 3.6.1.45, dinucleoside-polyphosphate hydrolase, CDP-alcohol hydrolase EC 3.6.1.53, and 5'-nucleosidase activities EC 3.1.3.5, it has a variety of activities and structure-function relationships, substrate specificity, overview [Alves-Pereira 2008]; UDP-glucose + H2O -> UMP + alpha-D-glucose 1-phosphate (product: products are uridine, phosphate and D-glucose 1-phosphate. The phosphoanhydride and the nucleoside 5'-ester linkages are hydrolyzed without detectable signs of nucleoside monophosphate as an intermediate, possibly because it is hydrolyzed as soon as it is formed without leaving the active center) [Alves-Pereira 2008]
Metals and ions in Yersinia intermedia: Mg2+ [Alves-Pereira 2008]
KM in Yersinia intermedia: kinetics of all the enzyme activites, overview [Alves-Pereira 2008]; 0.0096 mM for UDP-glucose (pH 7.5, 37°C) [Alves-Pereira 2008]
kcat in Yersinia intermedia: 97 s-1 for UDP-glucose (pH 7.5, 37°C) [Alves-Pereira 2008]
Source tissue in Yersinia intermedia: cell suspension culture (the CDP-hydrolase activity is released on Triton X-100-containing medium. Growth at 25°C is deemed optimum in terms of the enzyme-activity yield) [Alves-Pereira 2008]
Subunits in Yersinia intermedia: x * 63000, band 1, SDS-PAGE, x * 23000, band 2, SDS-PAGE [Alves-Pereira 2008]; UshA peptide mass fingerprint, overview [Alves-Pereira 2008]
Molecular weight in Yersinia intermedia: 23000 Da (x * 63000, band 1, SDS-PAGE, x * 23000, band 2, SDS-PAGE) [Alves-Pereira 2008]; 52000 Da (gel filtration) [Alves-Pereira 2008]; 63000 Da (x * 63000, band 1, SDS-PAGE, x * 23000, band 2, SDS-PAGE) [Alves-Pereira 2008]
pH optimum in Yersinia intermedia: 7.5 (assay at) [Alves-Pereira 2008]
Temperature optimum in Yersinia intermedia: 37 °C (assay at) [Alves-Pereira 2008]
Cloning in Yersinia intermedia: gene ushA, DNA and amino acid sequence determination and analysis, expression analysis by RT-PCR [Alves-Pereira 2008]
Purification in Yersinia intermedia: UshA from suspension cell culture by gel filtration, dialysis, and anion exchange chromatography for enzyme characterization, and also by another adsorption chromatography step for peptide mass fingerprinting [Alves-Pereira 2008]
Names used in Yersinia intermedia: 5'-nucleotidase/UDP-sugar hydrolase [Alves-Pereira 2008]; UshA [Alves-Pereira 2008]

Protein in Clostridioides difficile: 2 different enzyme forms: toxin A and toxin B [Ciesla 1998]
Substrates and products in Clostridioides difficile: UDP-D-glucose -> UMP + glucose 1-phosphate [Ciesla 1998]
Metals and ions in Clostridioides difficile: K+ (absolute requirement for K+) [Ciesla 1998]; Mg2+ (divalent metal ion required, significantly lower Km in presence of Mn2+ as compared with Mg2+) [Ciesla 1998]; Mn2+ (divalent metal ion required, significantly lower Km in presence of Mn2+ as compared with Mg2+) [Ciesla 1998]
Inhibitors (-) in Clostridioides difficile: EDTA [Ciesla 1998]
KM in Clostridioides difficile: 0.0894 mM for UDP-glucose (with MnCl2) [Ciesla 1998]; 0.1215 mM for UDP-glucose (isozyme toxin A, with MnCl2) [Ciesla 1998]; 0.1423 mM for UDP-glucose (isozyme toxin A, with MgCl2 and 150 mM KCl) [Ciesla 1998]; 0.1435 mM for UDP-glucose (isozyme toxin A, with 50 mM KCl) [Ciesla 1998]; 0.1574 mM for UDP-glucose (isozyme toxin B, with 50 mM KCl) [Ciesla 1998]; 0.1638 mM for UDP-glucose (isozyme toxin A, with 500 mM KCl) [Ciesla 1998]; 0.1735 mM for UDP-glucose (isozyme toxin B, with 500 mM KCl) [Ciesla 1998]; 0.1755 mM for UDP-glucose (isozyme toxin B, with MgCl2 and 150 mM KCl) [Ciesla 1998]
pH optimum in Clostridioides difficile: 7.8-8 [Ciesla 1998]
Temperature optimum in Clostridioides difficile: 37-40 °C [Ciesla 1998]
Names used in Clostridioides difficile: toxin A [Ciesla 1998]; toxin B [Ciesla 1998]

Protein in Homo sapiens: NUDT14 (O95848) (gene UGPP) [Yagi 2003]
Natural substrates and products in Homo sapiens: UDP-glucose + H2O -> UMP + alpha-D-glucose 1-phosphate (hydrolysis of the precursor molecule of numerous glycosylation reactions in animals, to produce glucose 1-phosphate and UMP) [Yagi 2003]
Substrates and products in Homo sapiens: ADP-glucose + H2O -> AMP + alpha-D-glucose 1-phosphate (15% of the activity with UDP-glucose) [Yagi 2003]; ADP-ribose + H2O -> AMP + alpha-D-ribose 1-phosphate (best substrate, 130% of the activity with UDP-glucose) [Yagi 2003]; CDP-glucose + H2O -> CMP + alpha-D-glucose 1-phosphate (3% of the activity with UDP-glucose) [Yagi 2003]; GDP-glucose + H2O -> GMP + alpha-D-glucose 1-phosphate (10% of the activity with UDP-glucose) [Yagi 2003]; UDP-glucose + H2O -> UMP + alpha-D-glucose 1-phosphate [Yagi 2003]
Metals and ions in Homo sapiens: Mg2+ [Yagi 2003]
Source tissue in Homo sapiens: thyroid [Yagi 2003]
Subunits in Homo sapiens: amino acid sequence comparisons, overview [Yagi 2003]
pH optimum in Homo sapiens: 9 (assay at) [Yagi 2003]
Cloning in Homo sapiens: gene UGPP, overexpression in Escherichia coli strain AD494(DE3), subcloning in strain JM109 [Yagi 2003]
Purification in Homo sapiens: native enzyme from kineys by anion exchange chromatography, hydroxyapatite and again anion exchange chromatography, gel filtration, another different step of anion exchange and finally cation exchange chromatography followed by native PAGE [Yagi 2003]
Names used in Homo sapiens: Nudix hydrolase-like nucleotide hydrolase [Yagi 2003]; UDP-glucose pyrophosphatase [Yagi 2003]; UDPG pyrophosphatase [Yagi 2003]; UGPPase [Yagi 2003]

Protein in Saccharomyces cerevisiae: yeast [Decottignies 1994]
Natural substrates and products in Saccharomyces cerevisiae: NTP + H2O -> NDP + phosphate [Decottignies 1994]
Substrates and products in Saccharomyces cerevisiae: ATP + H2O -> ADP + phosphate (ATP in form of MgATP2-) [Decottignies 1994]; NDP + H2O -> NMP + phosphate [Decottignies 1994]; UTP + H2O -> UDP + phosphate (UTP in form of MgUTP2-) [Decottignies 1994]
Inhibitors (-) in Saccharomyces cerevisiae: erythrosine B [Decottignies 1994]; oligomycin [Decottignies 1994]; vanadate [Decottignies 1994]
KM in Saccharomyces cerevisiae: 0.25 mM for MgATP2- [Decottignies 1994]; 1 mM for MgUTP2- [Decottignies 1994]
pH optimum in Saccharomyces cerevisiae: 6 [Decottignies 1994]
pH range in Saccharomyces cerevisiae: 5.5-8 [Decottignies 1994]
Purification in Saccharomyces cerevisiae: partial [Decottignies 1994]

Protein in Salmonella enterica subsp. enterica serovar Typhimurium: studied in [Garrett 1989, Beacham 1982, Taylor 1975a, Taylor 1975b]; encoded by the gene ushB, that is nonhomologous to the gene ushA, that encodes the enzyme from Escherichia coli. Salmonella typhimurium also contains a silent allel of the gene ushA, i.e. ushA0; Salmonella enterica serotype typhimurium [Edwards 1993]
Inhibitors (-) in Salmonella enterica subsp. enterica serovar Typhimurium: Inhibitor from Salmonella typhimurium cytoplasm [Taylor 1975a, Taylor 1975b]
Specific activity in Salmonella enterica subsp. enterica serovar Typhimurium: 10 µmol/min/mg [Beacham 1982]
Localisation in Salmonella enterica subsp. enterica serovar Typhimurium: inner membrane (inner and outer. 90% of the activity is located in the inner membrane) [Garrett 1989]; inner membrane (membrane-bound) [Edwards 1993]
Subunits in Salmonella enterica subsp. enterica serovar Typhimurium: x * 28349, calculation from nucleotide sequence [Garrett 1989]
Molecular weight in Salmonella enterica subsp. enterica serovar Typhimurium: 28349 Da (x * 28349, calculation from nucleotide sequence) [Garrett 1989]
Cloning in Salmonella enterica subsp. enterica serovar Typhimurium: from the gene ushB [Garrett 1989]
Purification in Salmonella enterica subsp. enterica serovar Typhimurium: partial [Beacham 1982]

Protein in Corynebacterium glutamicum: strain ATCC 13032, expression is phosphate starvation inducible [Rittmann 2005]
Specific activity in Corynebacterium glutamicum: endogenous UDP-sugar hydrolase activity not detectable before the shift to phosphate-free medium [Rittmann 2005]; UDP-sugar hydrolase activity detectable in cell extracts of phosphate-starved wild-type delta-ushA cells [Rittmann 2005]; 0.076 µmol/min/mg (endogenous UDP-sugar hydrolase activity 24 hours after the onset of phosphate starvation) [Rittmann 2005]; 0.55 µmol/min/mg (UDP-sugar hydrolase activity of overexpressed UshA enzyme) [Rittmann 2005]
Molecular weight in Corynebacterium glutamicum: 70000 Da (SDS-PAGE of supernatant of phosphate-starved cells) [Rittmann 2005]; 70460 Da (MALDI-TOF mass spectrometry) [Rittmann 2005]
Cloning in Corynebacterium glutamicum: overexpressed in Corynebacterium glutamicum [Rittmann 2005]
Names used in Corynebacterium glutamicum: UshA (secreted enzyme with UDP-sugar hydrolase and 5' nucleotidase activities) [Rittmann 2005]

Protein in Klebsiella aerogenes: ushA (Q9RQT7) (gene ushA) [Lee 2000]
Reaction and mechanism in Klebsiella aerogenes: UDP-sugar + H2O = UMP + alpha-D-aldose 1-phosphate (UDP-sugar is the best substrate, although other nucleoside-sugar diphosphates are used as substrates with similar Km values but much lower maximum velocities) [Lee 2000]
Localisation in Klebsiella aerogenes: periplasm [Lee 2000]
Cloning in Klebsiella aerogenes: DNA and amino acid sequence determination and analysis, functional overexpression in Escherichia coli [Lee 2000]
Names used in Klebsiella aerogenes: UDP-sugar hydrolase [Lee 2000]

Protein in Escherichia coli DH10B: surE (B1XCS0) [Wang 2014]
Substrates and products in Escherichia coli DH10B: AMP + H2O -> adenosine + phosphate [Wang 2014]; NAD+ + H2O -> AMP + NMN [Wang 2014]; NADH + H2O -> NMNH + AMP [Wang 2014]; NMN + H2O -> nicotinamide riboside + phosphate [Wang 2014]

Protein in Salmonella enterica: studied in [Innes 2001b]
Variants in Salmonella enterica: F463L (enhanced 5' nucleotidase activity, UDP-sugar hydrolase activity not determined) [Innes 2001b]; S139Y (occurs naturally, loss of 5' nucleotidase activity, UDP-sugar hydrolase activity not determined) [Innes 2001b]; S139Y/F463Y (loss of 5' nucleotidase activity, UDP-sugar hydrolase activity not determined) [Innes 2001b]

Protein in Yersinia intermedia CECT 7230: ushA (A4URQ8) (gene ushA) [Alves-Pereira 2008]
Natural substrates and products in Yersinia intermedia CECT 7230: UDP-glucose + H2O -> UMP + alpha-D-glucose 1-phosphate [Alves-Pereira 2008]
Substrates and products in Yersinia intermedia CECT 7230: the enzyme shows UDP-sugar hydrolase EC 3.6.1.45, dinucleoside-polyphosphate hydrolase, CDP-alcohol hydrolase EC 3.6.1.53, and 5'-nucleosidase activities EC 3.1.3.5, it has a variety of activities and structure-function relationships, substrate specificity, overview [Alves-Pereira 2008]; UDP-glucose + H2O -> UMP + alpha-D-glucose 1-phosphate (product: products are uridine, phosphate and D-glucose 1-phosphate. The phosphoanhydride and the nucleoside 5'-ester linkages are hydrolyzed without detectable signs of nucleoside monophosphate as an intermediate, possibly because it is hydrolyzed as soon as it is formed without leaving the active center) [Alves-Pereira 2008]

Protein in Salmonella sp.: studied in [Jones 1993]
Localisation in Salmonella sp.: inner membrane (inner membrane associated enzyme contains an N-terminal signal peptide that serves to anchor the UshB protein in the inner membrane. The enzyme has an "N-terminus inside/C-terminus outside" membrane orientation consistent with a role in the degradation of external substrates) [Jones 1993]
Names used in Salmonella sp.: UshB protein [Jones 1993]

Protein in Klebsiella aerogenes IFO 12010: ushA (Q9RQT7) (gene ushA) [Lee 2000]

References:
[Garrett 1989] Garrett, A.R.; Johnson, L.A.; Beacham, I.R. Isolation, molecular characterization and expression of the ushB gene of Salmonella typhimurium which encodes a membrane-bound UDP-sugar hydrolase (1989), Mol. Microbiol., 3, 177-186.
[Burns 1986] Burns, D.M.; Beacham, I.R. Nucleotide sequence and transcriptional analysis of the E. coli ushA gene, encoding periplasmic UDP-sugar hydrolase (5'-nucleotidase): regulation of the ushA gene, and the signal sequence of its encoded protein product (1986), Nucleic Acids Res., 14, 4325-4342.
[Burns 1983] Burns, D.M.; Abraham, L.J.; Beacham, I.R. Characterization of the ush gene of Escherichia coli and its protein products (1983), Gene, 25, 343-353.
[Cowman 1980] Cowman, A.; Beacham, I.R. Molecular cloning of the gene (ush) from Escherichia coli specifying periplasmic UDP-sugar hydrolase (5'-nucleotidase) (1980), Gene, 12, 281-286.
[Beacham 1982] Beacham, I.R.; Wilson, M.S. Studies on the UDP-sugar hydrolases from Escherichia coli and Salmonella typhimurium (1982), Arch. Biochem. Biophys., 218, 603-608.
[Taylor 1975a] Taylor, N.; Beacham, I.R. Synthesis of Escherichia coli uridine diphosphate glucose hydrolase, and demonstration of an inhibitor, in Salmonella typhimurium cytoplasm (1975), Biochem. Soc. Trans., 3, 386-387.
[Taylor 1975b] Taylor, N.S.; Beacham, I.R. Synthesis and localization of Escherichia coli UDP-glucose hydrolase (5'-nucleotidase), and demonstration of a cytoplasmic inhibitor of this enzyme in Salmonella typhimurium (1975), Biochim. Biophys. Acta, 411, 216-221.
[Jones 1993] Jones, R.A.; Burns, D.M.; Carruthers, D.J.; Beacham, I.R. Membrane localization of a UDP-sugar hydrolase, in Salmonella, is by an uncleaved N-terminal signal peptide (1993), FEMS Microbiol. Lett., 114, 299-304.
[Ciesla 1998] Ciesla, W.P.; Bobak, D.A. Clostridium difficile toxins A and B are cation-dependent UDP-glucose hydrolases with differing catalytic activities (1998), J. Biol. Chem., 273, 16021-16026.
[Edwards 1993] Edwards, C.J.; Innes, D.J.; Burns, D.M.; Beacham, I.R. UDP-sugar hydrolase isozymes in Salmonella enterica and Escherichia coli: silent alleles of ushA in related strains of group I Salmonella isolates, and of ushB in wild-type and K12 strains of E. coli, indicate recent and early silencing events, respectively (1993), FEMS Microbiol. Lett., 114, 293-298.
[Glaser 1967] Glaser, L.; Melo, A.; Paul, R. Uridine diphosphate sugar hydrolase. Purification of enzyme and protein inhibitor (1967), J. Biol. Chem., 242, 1944-1954.
[Decottignies 1994] Decottignies, A.; Kolaczkowski, M.; Balzi, E.; Goffeau, A. Solubilization and characterization of the overexpressed PDR5 multidrug resistance nucleotide triphosphatase of yeast (1994), J. Biol. Chem., 269, 12797-12803.
[Innes 2001a] Innes, D.; Beacham, I.R.; Burns, D.M. The role of the intracellular inhibitor of periplasmic UDP-sugar hydrolase (5'-nucleotidase) in Escherichia coli: cytoplasmic localisation of 5'-nucleotidase is conditionally lethal (2001), J. Basic Microbiol., 41, 329-337.
[Lee 2000] Lee, K.S.; Song, S.B.; Kim, K.E.; Kim, Y.H.; Kim, S.K.; Kho, B.H.; Ko, D.K.; Choi, Y.K.; Lee, Y.K.; Kim, C.K.; Kim, Y.C.; Lim, J.Y.; Kim, Y.; Min, K.H.; Wanner, B.L. Cloning and characterization of the UDP-sugar hydrolase gene (ushA) of Enterobacter aerogenes IFO 12010 (2000), Biochem. Biophys. Res. Commun., 269, 526-531.
[Rittmann 2005] Rittmann, D.; Sorger-Herrmann, U.; Wendisch, V.F. Phosphate starvation-inducible gene ushA encodes a 5 nucleotidase required for growth of Corynebacterium glutamicum on media with nucleotides as the phosphorus source (2005), Appl. Environ. Microbiol., 71, 4339-4344.
[Innes 2001b] Innes, D.; Beacham, I.R.; Beven, C.A.; Douglas, M.; Laird, M.W.; Joly, J.C.; Burns, D.M. The cryptic ushA gene (ushA(c)) in natural isolates of Salmonella enterica (serotype Typhimurium) has been inactivated by a single missense mutation (2001), Microbiology, 147, 1887-1896.
[Yagi 2003] Yagi, T.; Baroja-Fernandez, E.; Yamamoto, R.; Munnoz, F.-J.; Akazawa, A.; Hong, K.S.; Pozueta-Romero, J. Cloning, expression and characterization of a mammalian Nudix hydrolase-like enzyme that cleaves the pyrophosphate bond of UDP-glucose (2003), Biochem. J., 370, 409-415.
[Alves-Pereira 2008] Alves-Pereira, I.; Canales, J.; Cabezas, A.; Cordero, P.M.; Costas, M.J.; Cameselle, J.C. CDP-alcohol hydrolase, a very efficient activity of the 5-nucleotidase/UDP-sugar hydrolase encoded by the ushA gene of Yersinia intermedia and Escherichia coli (2008), J. Bacteriol., 190, 6153-6161.
[Heyen 2009] Heyen, C.A.; Tagliabracci, V.S.; Zhai, L.; Roach, P.J. Characterization of mouse UDP-glucose pyrophosphatase, a Nudix hydrolase encoded by the Nudt14 gene (2009), Biochem. Biophys. Res. Commun., 390, 1414-1418.
[Wang 2014] Wang, L.; Zhou, Y.J.; Ji, D.; Lin, X.; Liu, Y.; Zhang, Y.; Liu, W.; Zhao, Z.K. Identification of UshA as a major enzyme for NAD degradation in Escherichia coli (2014), Enzyme Microb. Technol., 58-59, 75-79.